Text mining of the figure suggests these Homo sapiens genes: TAF1A, TCF3, TAF1C, TAF1B, CREBBP, EP300, NCOA3, KAT2B, SMAD1, MAML1, SNW1, BMS1, MAML2, NOTCH3, USF1, MDM2

Caption: Because KAT2B is a novel genetic susceptibility factor for drug abuse, we built a GeneMANIA () network centered around KAT2B to find related genes that may have functional links to drug abuse. shows that 20 genes were implicated in the KAT2B network, based on their co-expression, physical interactions, predicted functional relationships (e.g., protein interactions), and pathway data. We investigated rs9829896 as a trans- eQTL for transcripts encoded by the 20 genes identified in the KAT2B network via GeneMANIA. Two gene transcripts were associated with rs9829896 at P<0.05: the C allele being associated with lower expression of MAML1 (P=0.043) and CREBBP (P=0.011) in AAs only. MAML1 functions as a transcriptional co-activator of the Notch signaling pathway that is involved in cell fate determination (). Notch signaling has been indicated for altering drug reward properties in Drosophila melanogaster (), but the function of MAML1 in relation to drug abuse is unclear. In contrast, CREB binding protein (CREBBP) is a member of the cyclic adenosine monophosphate (cAMP) pathway that has been widely studied for drug addiction. shows that rs9829896-C was associated with lower CREBBP expression in AAs (P=0.011) but not in EAs (P=1.00).
Paper: KAT2B Polymorphism Identified for Drug Abuse in African Americans with Regulatory Links to Drug Abuse Pathways in Human Prefrontal Cortex. Eric O. Johnson, et al. Addict Biol. ;21(6):1217-1232. PMC4724343, Figure 3
Pathway figure: Because KAT2B is a novel genetic susceptibility factor for drug abuse, we built a GeneMANIA () network centered around KAT2B to find related genes that may have functional links to drug abuse
